PRPF19: pathway-derived functional interactions
Reactome functional interaction network. Organism: Homo sapiens.

PRPF19 acts on [catalysis, same complex, shared input] C9ORF78, CACTIN, CASC3, CWC25, CWF19L2, DDX41, DHX35, DHX38, DHX8, FAM32A, FAM50A, GCFC2, GPATCH1, LENG1, MAGOH, MAGOHB, NKAP, NSRP1, PPIG, PPIL4, PPWD1, PRKRIP1, PRPF18, RBM8A, SDE2, SLU7, STEEP1, SYF2, TFIP11, UPF3B, WDR70, YJU2.
PRPF19 acts on and is acted on by [catalysis, same complex, shared input] DHX15.
PRPF19 is acted on by [activation] ELL.
PRPF19 is acted on by [catalysis, same complex, shared input] ACIN1, ALYREF, BUD13, CDC40, CHERP, DDX23, DDX39B, DDX42, DDX46, DDX5, DHX9, EFTUD2, FUS, GTF2F1, GTF2F2, HNRNPA1, HNRNPA2B1, HNRNPA3, HNRNPC, HNRNPD, HNRNPF, HNRNPH1, HNRNPH2, HNRNPK, HNRNPL, HNRNPM, HNRNPR, HNRNPU, MFAP1, MTREX, NCBP1, NCBP2, PCBP1, PCBP2, PHF5A, PNN, POLR2A, POLR2B, POLR2C, POLR2D, POLR2E, POLR2F, POLR2G, POLR2H, POLR2I, POLR2J, POLR2K, POLR2L, PQBP1, PRPF6, PRPF8, PTBP1, PUF60, RBM10, RBM17, RBMX, RBMX2, RNPS1, SAP18, SF3A1, SF3A2, SF3A3, SF3B1, SF3B2, SF3B3, SF3B4, SF3B5, SF3B6, SMNDC1, SNIP1, SNRNP200, SNRNP40, SNRPA1, SNRPB, SNRPB2, SNRPD1, SNRPD2, SNRPD3, SNRPE, SNRPF, SNRPG, SNRPN, SRRM1, SRRM2, SRRT, SRSF1, SRSF10, SRSF11, SRSF12, SRSF2, SRSF3, SRSF4, SRSF5, SRSF6, SRSF7, SRSF8, SRSF9, TRA2B, TXNL4A, U2AF1, U2AF1L4, U2AF2, U2SURP, WBP11, YBX1.
PRPF19 is acted on by [catalysis, shared input] IK, PRPF38A, SMU1, TCERG1, UBL5, WBP4, ZMAT2.
PRPF19 is acted on by [catalysis] LIG1, LIG3, XRCC1.
PRPF19 is functionally linked, without direction, to [same complex, shared input] AQR, BUD31, CCDC12, CCNH, CDK7, CRNKL1, CUL4A, CUL4B, CWC22, CWC27, DDB1, DHX16, EIF4A3, ERCC1, ERCC2, ERCC3, ERCC4, ERCC5, ERCC6, ERCC8, GPKOW, GTF2H1, GTF2H2, GTF2H3, GTF2H4, GTF2H5, ISY1, MNAT1, PCNA, POLD1, POLD2, POLD3, POLD4, POLK, PPIE, PPIL1, PPIL2, PPIL3, PRCC, RBM22, RBX1, RFC1, RFC2, RFC3, RFC4, RFC5, RNF113A, RPA1, RPA2, RPA3, RPS27A, SNW1, TCEA1, UBA52, UBB, UBC, USP7, UVSSA, XAB2, XPA, ZNF830.
PRPF19 is functionally linked, without direction, to [same complex] BCAS2, CCAR1, CD2BP2, CDC5L, CLP1, CPSF1, CPSF2, CPSF3, CPSF4, CPSF6, CPSF7, CSTF1, CSTF2, CSTF2T, CSTF3, CTNNBL1, CWC15, DNAJC8, ELAVL1, ELAVL2, FIP1L1, HNRNPA0, HNRNPUL1, HSPA8, NUDT21, PABPN1, PAPOLA, PCF11, PLRG1, RBM5, SUGP1, SYMPK, WDR33.